Pathway figure: Signaling pathways of NFKB activation
Paper: NFκB signaling regulates embryonic and adult neurogenesis. Yonggang ZHANG, et al. Front Biol (Beijing). ;7(4):10.1007/s11515-012-1233-z. PMC3855406, Figure 2
Possible Homo sapiens genes, matched automatically to the figure's text: CD40, TRADD, TRAF6, FADD, PSD, LTBR

Caption: Signaling pathways of NFκB activation. In the classical pathway, the classical stimulators like TNFα bind to receptor, leading to recruitment of the adaptor molecule TRADD and the signaling proteins TRAF2 and RIP1. TRAF2 recruits the IKK complex that phosphorylates IκBα at serine residue 32 and 36, leading to its ubiquitination and degradation by the proteasome, allowing the release of the classical heterodimer of p65/p50, which then translocate to the nucleus to regulate the transcription of target genes. In the non-classical pathway, NIK-induced phosphorylation of IKKα leads to the phosphorylation of p100 and proteasome-mediated processing of p100 into p52, allowing the nuclear translocation of RelB/p52 to regulate target gene expression. In the atypical pathway, the p38-activated casein kinase 2 (CK2) phosphorylates IκBα at a cluster of serine residues within C-terminal domain, while oxidative stress induces spleen tyrosine kinase (Syk)-mediated phosphorylation of IκBα at tyrosine residue (Y-42) within N-terminal domain.
